Ligand: GSK8612
Type: synthetic organic

Targets:
1. inhibitor of nuclear factor kappa B kinase subunit epsilon [IKBKE] (inhibitor, inhibition; pKd 6.1; human; PMID 31097999)
2. TANK binding kinase 1 [TBK1] (inhibitor, inhibition, selective; pKd 8.0; human; PMID 31097999)